Trans-2-enoyl-CoA reductase, mitochondrial (gene MECR, UniProt Q9BV79, HMDBP01010, locus 1p35.3); also called HsNrbf-1, NRBF-1, Nuclear receptor-binding factor 1

Organism: Homo sapiens
EC: 1.3.1.104
Location: Mitochondrion
General function: Involved in zinc ion binding
Specific function: Catalyzes the reduction of trans-2-enoyl-CoA to acyl-CoA with chain length from C6 to C16 in an NADPH-dependent manner with preference to medium chain length substrate. May have a role in the mitochondrial synthesis of fatty acids.
Domains: ADH_zinc_N (PF00107), ADH_N (PF08240)

Reactions
Acyl-CoA+NADP = trans-2,3-dehydroacyl-CoA+NADPH (experimental data)
reaction R01278 (experimental data)
reaction R03776 (experimental data)
reaction R03856 (experimental data)
reaction R03989 (experimental data)
reaction R04753 (experimental data)
reaction R06985 (experimental data)
Acyl-CoA+NADP = trans-2,3-Dehydroacyl-CoA+NADPH+Hydrogen Ion (experimental data; R07162)

Associated metabolites
NADP; NADPH; Palmityl-CoA; Heptadecanoyl CoA; Stearoyl-CoA; Eicosanoyl-CoA; Acetyl-CoA; Propionyl-CoA; Butyryl-CoA; Pentanoyl-CoA; Heptanoyl-CoA; Octanoyl-CoA; Nonanoyl-CoA; Decanoyl-CoA (n-C10:0CoA); Undecanoyl-CoA; Lauroyl-CoA; Tetracosanoyl-CoA; Crotonoyl-CoA; Glutaconyl-CoA; trans-2-Hexenoyl-CoA; (2E)-Octenoyl-CoA; (2E)-Decenoyl-CoA; (2E)-Tetradecenoyl-CoA; 3Z-dodecenoyl-CoA; (2E)-Dodecenoyl-CoA; Isobutyryl-CoA; 2-Methylhexanoyl-CoA; Isovaleryl-CoA; Pristanoyl-CoA; Propyl alcohol; 1-Butanol; Isobutanol; 1-Pentanol; 1-Hexanol; Isopropyl alcohol; 2-Methylbutyryl-CoA; Acrylyl-CoA; (2E)-Hexadecenoyl-CoA; trans-Octadec-2-enoyl-CoA; Hexanoyl-CoA; Hydrogen Ion; Tetradecanoyl-CoA

Pathways
Fatty acid elongation (map00062); Fatty Acid Elongation In Mitochondria (SMP00054); Long-chain-3-hydroxyacyl-coa dehydrogenase deficiency (LCHAD) (SMP00544)

Gene Ontology
Biological process: fatty acid metabolic process; fatty acid biosynthetic process
Cellular component: mitochondrion
Function: cation binding; oxidoreductase activity; ion binding; metal ion binding; binding; catalytic activity; transition metal ion binding; zinc ion binding
Molecular function: zinc ion binding; nucleotide binding; trans-2-enoyl-CoA reductase (NADPH) activity
Process: oxidation reduction; metabolic process

References
PMID 15489334, PMID 16710414, PMID 10810093, PMID 12654921